UxaR regulon
Bacteroides ovatus ATCC 8483, RegPrecise 3

Biological process: Glucuronate utilization; Galacturonate utilization
Effector: Glucuronate; Galacturonate
Regulator family: LacI
Regulator locus tag: BACOVA_02559
Regulog: UxaR - Bacteroidaceae
Regulator type: Transcription factor
Regulation mode: repressor
Size: 3 genes in 2 operons
Method: comparative genomics reconstruction; positions are relative to the first gene's start codon

Regulated operons:
- uxaC. Site: GCAAATATACGAATTATTTT at -165 (score 6.1). Genes: uxaC (BACOVA_02558): Uronate isomerase (EC 5.3.1.12).
- uxaR-uxaB. Site: AAAATAATTCGTATATTTGC at -53 (score 6.1). Genes: uxaR (BACOVA_02559): Predicted transcriptional regulator for galacturonate catabolism, LacI family; uxaB (BACOVA_02560): Altronate oxidoreductase (EC 1.1.1.58).
